Relations of Homo sapiens RPL21P53 in Comparative Toxicogenomics Database, through Pathway Commons

RPL21P53 is affected by chloropicrin [PMID 26352163].